Components of the linear motor responsible for merozoite motility in invasion

Organism: Plasmodium falciparum 3D7
Source: Malaria Parasite Metabolic Pathways (MPMP)

Proteins in the map:
- Actin: PF3D7_1246200 (actin I)
- ADF: PF3D7_0503400 (actin-depolymerizing factor 1)
- ADF: PF3D7_1361400 (actin-depolymerizing factor 2)
- Aldolase: PF3D7_1444800 (fructose-bisphosphate aldolase)
- Alveolin: PF3D7_0304000 (inner membrane complex protein 1a, putative)
- Alveolin: PF3D7_0304100 (inner membrane complex protein 1e, putative)
- Alveolin: PF3D7_0525800 (inner membrane complex protein 1g, putative)
- Alveolin: PF3D7_0621400 (Pf77 protein inner membrane complex protein 1j, putative)
- Alveolin: PF3D7_0708600 (inner membrane complex protein 1d, putative)
- Alveolin: PF3D7_0823500 (inner membrane complex protein 1i)
- Alveolin: PF3D7_1003600 (inner membrane complex protein 1c, putative)
- Alveolin: PF3D7_1221400 (inner membrane complex protein 1h, putative)
- Alveolin: PF3D7_1351700 (inner membrane complex protein 1f, putative)
- apicortin: PF3D7_0517800
- CDPK1: PF3D7_0217500 (Calcium-dependent protein kinases; CDPK1)
- CINCH: PF3D7_0407800 (coordinator of nascent cell detachment CINCH)
- ELC: PF3D7_1017500 (myosin essential light chain ELC)
- Formin: PF3D7_0530900 (formin 1)
- Formin: PF3D7_1219000 (formin 2)
- G2: PF3D7_0929600 (G2 protein, putative)
- GAC: PF3D7_1361800 (glideosome-associated connector)
- G-Actin: PF3D7_1412500 (actin II)
- GAP40: PF3D7_0515700 (glideosome-associated protein 40, putative)
- GAP45: PF3D7_1222700 (glideosome-associated protein 45)
- GAP50: PF3D7_0918000 (glideosome-associated protein 50 secreted acid phosphatase)
- GAPM: PF3D7_0423500 (glideosome associated protein with multiple membrane spans 2)
- GAPM: PF3D7_0522600 (magnesium transporter NIPA, putative)
- GAPM: PF3D7_1323700 (glideosome associated protein with multiple membrane spans 1)
- GAPM: PF3D7_1406800 (glideosome associated protein with multiple membrane spans 3)
- glideosome-associated connector: PF3D7_1361800
- IMC: PF3D7_0717600 (inner membrane complex protein, putative)
- IMC: PF3D7_1345600 (inner membrane complex protein)
- IMC1g: PF3D7_0525800 (inner membrane complex protein 1g, putative)
- IMC1h: PF3D7_1221400 (inner membrane complex protein 1h, putative)
- IMC1i: PF3D7_0823500 (inner membrane complex protein 1i)
- IMC1k: PF3D7_1341800 (conserved Plasmodium protein, unknown function)
- IMC1l: PF3D7_1417000 (inner membrane complex protein 1l, putative)
- IMC1m: PF3D7_1029000 (conserved Plasmodium protein, unknown function, pseudogene)
- IMC20: PF3D7_1447600 (conserved Plasmodium protein, unknown function)
- inner membrane complex suture component: PF3D7_1431900 (inner membrane complex suture component, putative)
- ISC1: PF3D7_1341500 (inner membrane complex suture component, putative)
- ISC3: PF3D7_1431900 (inner membrane complex suture component, putative)
- ISP1: PF3D7_1011000 (inner membrane complex sub-compartment protein 1)
- ISP3: PF3D7_1460500 (conserved Plasmodium protein, unknown function)
- MTIP: PF3D7_1246400 (myosin a-tail interacting protein)
- Myosin A: PF3D7_1342600 (myosin A)
- nuclear formin-like protein MISFIT, putative: PF3D7_1403800 (nuclear formin-like protein misfit, putative)
- PhIL1: PF3D7_0109000 (photosensitized INA-labeled protein PHIL1)
- PhIP: PF3D7_1355600 (phil1 interacting protein PhIP)
- Profilin: PF3D7_0932200 (profilin)
- ROM4: PF3D7_0506900 (rhomboid protease ROM4)
- TRAP: PF3D7_0104000 (thrombospondin-related sporozoite protein)
- TRAP: PF3D7_0315200 (circumsporozoite- and TRAP-related protein)
- TRAP: PF3D7_0822700 (thrombospondin-related protein 1, putative)
- TRAP: PF3D7_1335900 (sporozoite surface protein 2 thrombospondin-related anonymous protein)

Category: Cell-Cell Interactions > Motility
